# HmgQ regulon

Organism: Shewanella sp MR-7
Source: RegPrecise 3
Regulator type: Transcription factor
Regulation mode: activator (repressor)
Size: 3 genes in 2 operons
Method: comparative genomics reconstruction; positions are relative to the first gene's start codon

Regulated operons:
Operon hmgQ
  Site: ATCTAAAAATTTGAT at -79 (score 5.5)
  hmgQ (Shewmr7_2362): Tyrosine degradation transcriptional regulator, LysR family
Operon hmgA-hpd
  Site: ATCAAATTTTTAGAT at -150 (score 5.5)
  hmgA (Shewmr7_2363): Homogentisate 1,2-dioxygenase (EC 1.13.11.5)
  hpd (Shewmr7_2364): 4-hydroxyphenylpyruvate dioxygenase (EC 1.13.11.27)

Biological process: Tyrosine degradation
Effector: 4-hydroxyphenylpyruvate
Regulator family: LysR
Regulator locus tag: Shewmr7_2362
Regulog: HmgQ - Shewanellaceae
